Possible Homo sapiens genes, matched automatically to the figure's text: TRAF6, ITGA3, TIMP1, CCL20, CXCL1, CXCL3, CXCL5
Possible Mus musculus genes, matched automatically to the figure's text: Traf6, Itga3, Timp1, Ccl20, Cxcl1, Cxcl3, Cxcl5

Caption: (Top) In normal wounds, keratinocytes receive balanced environmental cues that support regulated JMJD3 activity, allowing appropriate H3K27me3 demethylation and expression of pro-migratory and inflammatory genes, promoting keratinocyte migration and timely recruitment of reparative immune cells. (Bottom) In diabetic wounds, elevated IL-17A engages the IL-17 receptor and signals through the TRAF6/NFκB pathway to drive increased JMJD3 expression, resulting in excessive H3K27me3 demethylation and increased expression of Itga3, Timp1, Ccl20, Cxcl1, Cxcl3, and Cxcl5. This cascade contributes to decreased keratinocyte migration, increased inflammatory immune cell recruitment, and impaired diabetic wound healing
Paper: IL-17A is increased in diabetic wounds and impairs keratinocyte function via histone demethylase JMJD3. Jadie Y. Moon, et al. Nat Commun. 2026;17(NA). PMC12824406, F6
Pathway figure: IL-17A-mediated JMJD3 regulation of keratinocyte functions in normal and diabetic wound keratinocytes
